Ortholog: protein Jade-3
KEGG ortholog K22156
Symbol: JADE3

Functional classification:
* KEGG Orthology (KO) > Brite Hierarchies > Protein families: genetic information processing > Chromosome and associated proteins
* Chromosome and associated proteins > Eukaryotic type > Histone modification proteins > HAT complexes > HBO1 complex

Genes in model organisms:
* Homo sapiens (human): JADE3
* Mus musculus (house mouse): Jade3
* Drosophila melanogaster (fruit fly): rno
* Rattus norvegicus (rat): Jade3
* Danio rerio (zebrafish): jade3

References:
* Doyon Y et al. ING tumor suppressor proteins are critical regulators of chromatin acetylation required for genome expression and perpetuation. Mol Cell 21:51-64 (2006) doi:10.1016/j.molcel.2005.12.007
